MNXR170528: reaction in the MetaNetX namespace

Reaction: N(6),N(6)-dimethyl-L-lysyl-[citrate synthase] (MNXM1090847) + S-adenosyl-L-methionine (MNXM1363767) = N(6),N(6),N(6)-trimethyl-L-lysyl-[citrate synthase] (MNXM1090848) + S-adenosyl-L-homocysteine (MNXM1102167)
Not balanced or not checked.
Compounds:
- N(6),N(6)-dimethyl-L-lysyl-[citrate synthase] (MNXM1090847; rheaG:14214)
- S-adenosyl-L-methionine (MNXM1363767; chebi:59789), C15H23N6O5S, charge 1, SMILES C[S+](CC[C@H]([NH3+])C(=O)[O-])C[C@H]1O[C@@H](N2C=NC3=C2N=CN=C3N)[C@H](O)[C@@H]1O
- N(6),N(6),N(6)-trimethyl-L-lysyl-[citrate synthase] (MNXM1090848; rheaG:14215)
- S-adenosyl-L-homocysteine (MNXM1102167; chebi:57856), C14H20N6O5S, charge 0, SMILES NC1=NC=NC2=C1N=CN2[C@@H]1O[C@H](CSCC[C@H]([NH3+])C(=O)[O-])[C@@H](O)[C@H]1O

The same reaction in each source database:
- Rhea 55552: N(6),N(6)-dimethyl-L-lysyl-[citrate synthase] + S-adenosyl-L-methionine = N(6),N(6),N(6)-trimethyl-L-lysyl-[citrate synthase] + S-adenosyl-L-homocysteine + H(+)
